Schematic illustration of the role of JNK in fibroblasts during TNF-stimulated cell death
JNK potentiates TNF-stimulated necrosis by increasing the production of cytotoxic reactive oxygen species. Juan-Jose Ventura, et al. Genes Dev. 2004 Dec 1;18(23):2905-2915. PMC534651, F8

Schematic illustration of the role of JNK in fibroblasts during TNF-stimulated cell death. TNF causes transient JNK activation that is mediated by a TRAF2-dependent mechanism. This transient activation of JNK acts to inhibit TNF-stimulated apoptosis observed following partial inhibition of mRNA or protein synthesis. This effect of JNK is mediated, in part, by cooperation between JNK and the NF-κB and PI-3′ kinase survival signaling pathways (). TNF also causes activation of the NF-κB pathway. One function of NF-κB is to suppress TNF-stimulated ROS production, in part, by increased expression of manganese-dependent superoxide dismutase. However, when NF-κB signaling is reduced, TNF causes ROS production. The TNF-stimulated ROS acts in a positive feedback cycle that activates JNK, which then leads to more ROS production, and ultimately to necrotic cell death. It is possible that the transient activation of JNK can initiate this postitive feedback cycle (dashed line), but other signaling pathways are likely to play an important role. Nevertheless, JNK is required for the sustained phase of ROS production. Consequently, JNK can potentiate TNF-stimulated necrosis in fibroblasts.

Possible Homo sapiens genes, matched automatically to the figure's text: TNF, NFKB1, MAPK8, MAPK10, MAPK9
